Relations of Homo sapiens TK1 in Recon X, through Pathway Commons
The pairs below are inferred automatically from reactions and complexes. Any citations are for those, not for the pair itself.

TK1 catalyses a step that follows the step catalysed by CDA [PMID 7923172, 8001985, 8422236, 9342341, 12535661, 14744791 and 2 more]; PNP [PMID 6087295, 9305963, 9342341, 11278417, 12535661, 12849978]; SLC28A3 [PMID 12856181]; SLC29A1 [PMID 9693094, 10722669, 12838422, 14607828]; SLC29A2 [PMID 9693094, 10722669, 12838422]; SLC29A3 [PMID 2925670, 12838422, 15701636]; TYMP [PMID 718961, 7028324, 9693094]; UPP2 [PMID 6087295, 9305963, 9342341, 11278417, 12535661, 12849978].
TK1 catalyses a step that precedes the step catalysed by DCTD [PMID 7642519, 7685356, 9342341, 12535661]; DTYMK [PMID 3335503, 8024690]; TYMS [PMID 2243092, 2656695, 9342341, 12535661, 14967037, 15611477].
TK1 controls consumption of 2'-deoxyuridine [PMID 9342341, 12535661, 15611477]; thymidine [PMID 1063125, 2026611, 3335503, 3372530, 8340387, 15733844].
TK1 controls production of dTMP; dUMP(2-) [PMID 9342341, 12535661, 15611477].